# conserved hypothetical protein (PA3302)

Organism: Pseudomonas aeruginosa PAO1
Location: Unknown
General function: fatty acid biosynthetic process, oxidation-reduction process
Specific function: fatty acid synthase activity